Pathway figure: Adenylyl cyclases are targets of multiple regulatory signaling pathways and respond differently, depending on which group they belong to
Paper: Expansion of signal transduction by G proteins The second 15 years or so: From 3 to 16 α subunits plus βγ dimers. Lutz Birnbaumer. Biochim Biophys Acta. ;1768(4):772-793. PMC1993906, Fig. 16
Possible Homo sapiens genes, matched automatically to the figure's text: SRC, CDC42, RHO, PLCB3, PLCB4, PLCB2, PLCB1

Caption: (A) Adenylyl cyclases are targets of multiple regulatory signaling pathways and respond differently, depending on which group they belong to. The figure shows these differences as summarized in 1994 (adapted from Taussig et al., 1994 []. (B) The β-type phosphoinositide-specific phospholipases Cβ are targets of three different signaling pathways (for G protein triggered signals see text; for signals impinging on the Rac-Cdc42 GTPases see Cerione (2004 []) and references therein), the Gqα family of α subunits and Gβγ dimers. (C) Example of cross talk from the Gq (Gqα), Gi (Gβγ) and Cdc42-Rac signalling pathways to the Gs signaling pathway may generate increases of decreases in cAMP levels depending on the subset of adenylyl cyclases expressed in the target cell.
